Pathway: L-valine biosynthesis
Organism: Neisseria meningitidis serogroup C / serotype 2a (strain ATCC 700532 / DSM 15464 / FAM18)

Class: Amino-acid biosynthesis

Sub-pathway: L-valine from pyruvate
Step 2 of 4: Ketol-acid reductoisomerase (NADP(+)), gene ilvC (NMC1494), UniProt A1KUZ8, EC 1.1.1.86
  (2R)-2,3-dihydroxy-3-methylbutanoate + NADP(+) = (2S)-2-acetolactate + NADPH + H(+) [RHEA:22068]
  (2R,3R)-2,3-dihydroxy-3-methylpentanoate + NADP(+) = (S)-2-ethyl-2-hydroxy-3-oxobutanoate + NADPH + H(+) [RHEA:13493]
  Cofactors: Mg(2+)
  Evidence for the pathway: by sequence model
Step 3 of 4: Dihydroxy-acid dehydratase, gene ilvD (NMC1090), UniProt A1KU04, EC 4.2.1.9
  (2R)-2,3-dihydroxy-3-methylbutanoate => 3-methyl-2-oxobutanoate + H2O [RHEA:24809]
  (2R,3R)-2,3-dihydroxy-3-methylpentanoate => (S)-3-methyl-2-oxopentanoate + H2O [RHEA:27694]
  Cofactors: [2Fe-2S] cluster, Mg(2+)
  Evidence for the pathway: by sequence model
